D-glycero-alpha-D-galacto-heptose 1,7-bisphosphate (cpd47366) in ModelSEED biochemistry

formula C7H12O13P2, charge -4, mass 366.112; SMILES O=P([O-])([O-])OC[C@@H](O)[C@H]1O[C@H](OP(=O)([O-])[O-])[C@H](O)[C@@H](O)[C@H]1O; InChIKey LMTGTTLGDUACSJ-IPQSZEQASA-J

Synonyms: C-6''-deamino-C-6''-hydroxy-destomic aldehyde 1,7-bisphosphate

MetaCyc CPD-25597

Formed in:
- ATP + D-glycero-D-galacto-heptose 7-phosphate <=> ADP + H+ + D-glycero-alpha-D-galacto-heptose 1,7-bisphosphate (rxn59570)
Consumed in:
- H2O + D-glycero-alpha-D-galacto-heptose 1,7-bisphosphate <=> Phosphate + D-glycero-alpha-D-galacto-heptose 1-phosphate (rxn58023)